Pathway figure: Proposed signalling pathway of maternal diabetes leading to NOX2 expression and cardiac I/R injury in the adult offspring
Paper: Maternal diabetes up‐regulates NOX2 and enhances myocardial ischaemia/reperfusion injury in adult offspring. Lili Zhang, et al. J Cell Mol Med. 2018 Apr;22(4):2200-2209. PMC5867143, F7
Automatic matches of the figure's words to Homo sapiens gene names (unchecked): MTOR, AKT2, VEGFD, VEGFA, CYBB, VEGFC, PGF, VEGFB, AKT1, AKT3
